The Proline-rich Anti-Microbial Peptide (PrAMP) Family (TC 8.A.219)
============================================================

Transporter Classification Database family. Class 8: Accessory Factors Involved in Transport; subclass 8.A: Auxiliary transport proteins.

The Proline-rich Anti-Microbial Peptide (PrAMP) Family Amoung the PrAMPs are a natural peptide, Oncocin of 19 aas (Oncocin, chain 1z; 4Z8C_1z). In addition to being an antimicrobial peptide that interacts with the ribosome, it also seems to interact with the membrane to enhance the effectiveness of MDR transporters, giving rise to enhanced drug resistance (Peng et al. 2018). A derivative with the same N-terminal sequence is named OM19r and has the sequence: VDKPPYPRPRPIR(R)PGG(R)-NH2 (Cui et al. 2023). These peptides have been studied in some detail and seem to act synergistically to enhance drug resistance (Schmidt et al. 2016).